Activation, PTGS-2 (Prostaglandin-endoperoxide synthase 2) leads to Increase, angiogenesis
Key event relationship 1479, AOP-Wiki
Upstream event: Activation, PTGS-2 (Prostaglandin-endoperoxide synthase 2)
Downstream event: Increase, angiogenesis

Part of:
- Gastric ulcer formation (AOP 217)